Relations of Homo sapiens LINC00664 in Comparative Toxicogenomics Database, through Pathway Commons
This database curates links between chemicals and genes. Its gene-to-gene pairs are inferred by rule, often only because both genes are linked to the same chemical, so the cited papers may not show a direct effect.

LINC00664 has its expression controlled by NOG [PMID 27188386].
LINC00664 is affected by acrylamide [PMID 32763439]; dorsomorphin [PMID 27188386]; p-chloromercuribenzoic acid [PMID 26272509, 27188386]; phenylmercury acetate [PMID 26272509, 27188386]; propofol [PMID 35238236]; trichostatin A [PMID 26272509]; valproic acid [PMID 25979313, 26272509, 28001369].